SUN3 (Homo sapiens): relations recorded in Comparative Toxicogenomics Database
This database curates links between chemicals and genes. Its gene-to-gene pairs are inferred by rule, often only because both genes are linked to the same chemical, so the cited papers may not show a direct effect.

SUN3 is affected by 3,4-dichloroaniline [PMID 24172598]; CGP 52608 [PMID 28238834]; Copper [PMID 20971185]; bis(2-chloroethyl) sulfide [PMID 25102026]; bisphenol A [PMID 31601247]; butanal [PMID 26079696]; cadmium atom [PMID 35301059]; coumarin [PMID 35688186]; diuron [PMID 24172598]; formaldehyde [PMID 27905399]; propanal [PMID 26079696]; silicon dioxide [PMID 25895662]; temozolomide [PMID 31758290]; valproic acid [PMID 28001369, 29154799].
SUN3 is in a complex with RORA.